# Isoxazolin-5-one
KEGG compound C20891
Also called: 5-Hydroxyisoxazole

Properties
  Formula: C3H3NO2
  Exact mass: 85.0164
  Mol weight: 85.06

Reactions
  O-Acetyl-L-serine + Isoxazolin-5-one <=> 3-(5-Oxoisoxazolin-2-yl)-L-alanine + Acetate (R10839, EC 2.5.1.118)
  O-Acetyl-L-serine + Isoxazolin-5-one <=> 3-(5-Oxoisoxazolin-4-yl)-L-alanine + Acetate (R10840, EC 2.5.1.119)

Comment
  including tautomers

Cross-references
  PubChem: 254741354
